MNXR205313: reaction in the MetaNetX namespace

Reaction: 3Alpha,7Alpha-Dihydroxy-5Beta-Cholestan-27-Al + H(+) + O2 + NADPH = NADP(+) + TetraHCA + H2O
Mass and charge balanced.

The same reaction in each source database:
- VMH HMR_1750: O2 + 3 h + Nicotinamide adenine dinucleotide phosphate - reduced + 3Alpha,7Alpha,12Alpha,24-Tetrahydroxy-5Beta-Cholestan-26-Al => Water + Nicotinamide adenine dinucleotide phosphate + TetraHCA
